# Endogenous Hyperinsulinism
Organism: Homo sapiens
Source: DisGeNet, disease

Members (18):
1. COL3A1, FANCA, FANCC, FBN1, GCG, GLUD1, GPX1, HMOX1, INS, INSR, IRS1, LEP, LEPR, MC4R, NEIL1, NOS3, PTPN1, TSC22D3